A KEGG ortholog group

Reactions catalysed
  1-O-Sinapoyl-beta-D-glucose + Cyanidin 3-O-glucoside <=> Sinapate + Cyanidin 3,5-O-diglucoside (R10261)
  Pelargonidin 3-O-glucoside + 1-O-Sinapoyl-beta-D-glucose <=> Pelargonin + Sinapate (R10298)
  Delphinidin 3-O-glucoside + 1-O-Sinapoyl-beta-D-glucose <=> Delphinidin 3,5-diglucoside + Sinapate (R10299)

Pathways
  Anthocyanin biosynthesis (map00942)
  Biosynthesis of secondary metabolites (map01110)

Functional classification
  Enzymes > 2. Transferases > 2.4  Glycosyltransferases > 2.4.1  Hexosyltransferases > 2.4.1.299  this ortholog

The ortholog described above: cyanidin 3-O-glucoside 5-O-glucosyltransferase (acyl-glucose)
KEGG ortholog K17194
Symbol: AA5GT
EC: 2.4.1.299

Cross-references
  CAZy: GH1

References
  Matsuba Y et al. A novel glucosylation reaction on anthocyanins catalyzed by acyl-glucose-dependent glucosyltransferase in the petals of carnation and delphinium. Plant Cell 22:3374-89 (2010) doi:10.1105/tpc.110.077487
